cytokinin riboside 5'-monophosphate phosphoribohydrolase
Rhea reaction RHEA:48560

Enzyme classification: EC 3.2.2.n1, cytokinin riboside 5'-monophosphate phosphoribohydrolase
Equation: N(6)-(dimethylallyl)adenosine 5'-phosphate + H2O = N(6)-dimethylallyladenine + D-ribose 5-phosphate
Left side:
- N(6)-(dimethylallyl)adenosine 5'-phosphate [N6-(dimethylallyl)adenosine 5'-phosphate(2−)]: CHEBI:57526; formula C15H20N5O7P, charge -2; SMILES CC(C)=CCNc1ncnc2c1ncn2[C@@H]1O[C@H](COP(=O)([O-])[O-])[C@@H](O)[C@H]1O
- H2O [water]: CHEBI:15377; formula H2O, charge 0; SMILES O
Right side:
- N(6)-dimethylallyladenine [N6-dimethylallyladenine]: CHEBI:17660; formula C10H13N5, charge 0; SMILES CC(C)=CCNc1ncnc2[nH]cnc12
- D-ribose 5-phosphate [D-ribofuranose 5-phosphate(2−)]: CHEBI:78346; formula C5H9O8P, charge -2; SMILES O=P([O-])([O-])OC[C@H]1OC(O)[C@H](O)[C@@H]1O
Reaction SMILES (left to right): CC(C)=CCNC1=NC=NC2=C1N=CN2[C@@H]1O[C@H](COP(=O)([O-])[O-])[C@@H](O)[C@H]1O.[H]O[H]>>CC(C)=CCNC1=NC=NC2=C1N=CN2.O=P([O-])([O-])OC[C@H]1OC(O)[C@H](O)[C@@H]1O
Status: approved, chemically balanced.
Gene Ontology function: GO:0102682 cytokinin riboside 5'-monophosphate phosphoribohydrolase activity
Cross-references: MetaCyc RXN-4313; KEGG R08069

Enzymes curated in Swiss-Prot (25 proteins, 7 organisms):
- Arabidopsis thaliana (Mouse-ear cress): LOG2, Cytokinin riboside 5'-monophosphate phosphoribohydrolase LOG2 (Q5BPS0; experimental; PMID:19837870); LOG8, Cytokinin riboside 5'-monophosphate phosphoribohydrolase LOG8 (Q84MC2; experimental; PMID:19837870); LOG7, Cytokinin riboside 5'-monophosphate phosphoribohydrolase LOG7 (Q8GW29; experimental; PMID:19837870); LOG3, Cytokinin riboside 5'-monophosphate phosphoribohydrolase LOG3 (Q8L8B8; experimental; PMID:19837870); LOG5, Cytokinin riboside 5'-monophosphate phosphoribohydrolase LOG5 (Q8LBB7; experimental; PMID:19837870); LOG1, Cytokinin riboside 5'-monophosphate phosphoribohydrolase LOG1 (Q8RUN2; experimental; PMID:19837870); LOG4, Cytokinin riboside 5'-monophosphate phosphoribohydrolase LOG4 (Q9LFH3; experimental; PMID:19837870); LOG6, Probable cytokinin riboside 5'-monophosphate phosphoribohydrolase LOG6 (Q9LYV8); LOG9, Putative cytokinin riboside 5'-monophosphate phosphoribohydrolase LOG9 (Q9XH06)
- Fusarium pseudograminearum (strain CS3096) (Wheat and barley crown-rot fungus): FCK1, Bifunctional cytokinin biosynthesis protein (K3VH30; experimental; PMID:28802024)
- Mycobacterium tuberculosis (strain ATCC 25618 / H37Rv): log, Cytokinin riboside 5'-monophosphate phosphoribohydrolase (O05306; experimental; PMID:25728768)
- Oryza sativa subsp. japonica (Rice): LOGL9, Probable cytokinin riboside 5'-monophosphate phosphoribohydrolase LOGL9 (B7E7M8); LOGL2, Probable cytokinin riboside 5'-monophosphate phosphoribohydrolase LOGL2 (B9F166); LOGL8, Probable cytokinin riboside 5'-monophosphate phosphoribohydrolase LOGL8 (Q0DFG8); LOGL6, Probable cytokinin riboside 5'-monophosphate phosphoribohydrolase LOGL6 (Q0JBP5); LOGL7, Probable cytokinin riboside 5'-monophosphate phosphoribohydrolase LOGL7 (Q5TKP8); LOG, Cytokinin riboside 5'-monophosphate phosphoribohydrolase LOG (Q5ZC82; experimental; PMID:17287810); LOGL10, Probable cytokinin riboside 5'-monophosphate phosphoribohydrolase LOGL10 (Q7XDB8); LOGL5, Probable cytokinin riboside 5'-monophosphate phosphoribohydrolase LOGL5 (Q84M85); LOGL4, Probable cytokinin riboside 5'-monophosphate phosphoribohydrolase LOG4 (Q851C7); LOGL3, Probable cytokinin riboside 5'-monophosphate phosphoribohydrolase LOGL3 (Q8H7U8); LOGL1, Probable cytokinin riboside 5'-monophosphate phosphoribohydrolase LOGL1 (Q8LR50)
- Mycobacterium marinum (strain ATCC BAA-535 / M): MMAR_4233, Cytokinin riboside 5'-monophosphate phosphoribohydrolase (B2HS63; by similarity)
- Pseudomonas aeruginosa (strain ATCC 15692 / DSM 22644 / CIP 104116 / JCM 14847 / LMG 12228 / 1C / PRS 101 / PAO1): PA4923, Cytokinin riboside 5'-monophosphate phosphoribohydrolase (P48636; by similarity)
- Rhodococcoides fascians (Rhodococcus fascians): fas6, Cytokinin riboside 5'-monophosphate phosphoribohydrolase (P46378; by similarity)

Literature: PMID:25728768, PMID:19837870, PMID:17287810
